Pathway: L-leucine biosynthesis
Organism: Prochlorococcus marinus (strain AS9601)

Class: Amino-acid biosynthesis

Sub-pathway: L-leucine from 3-methyl-2-oxobutanoate
Step 1 of 4: 2-isopropylmalate synthase, gene leuA (A9601_11711), UniProt A2BRP4, EC 2.3.3.13
  3-methyl-2-oxobutanoate + acetyl-CoA + H2O = (2S)-2-isopropylmalate + CoA + H(+) [RHEA:21524]
  Cofactors: Mn(2+)
  Location: Cytoplasm
  Function: Catalyzes the condensation of the acetyl group of acetyl-CoA with 3-methyl-2-oxobutanoate (2-ketoisovalerate) to form 3-carboxy-3-hydroxy-4-methylpentanoate (2-isopropylmalate).
  Evidence for the pathway: by sequence model
Step 2 of 4: 3-isopropylmalate dehydratase large subunit, gene leuC (A9601_02781), UniProt A2BP55, EC 4.2.1.33
  (2R,3S)-3-isopropylmalate = (2S)-2-isopropylmalate [RHEA:32287]
  Cofactors: [4Fe-4S] cluster
  Evidence for the pathway: by sequence model
